Proposed anti-apoptotic signaling pathways triggered by ALDH2 in ischemic neurons
ALDH 2 conferred neuroprotection on cerebral ischemic injury by alleviating mitochondria-related apoptosis through JNK/caspase-3 signing pathway. Pingping Xia, et al. Int J Biol Sci. 2020;16(8):1303-1323. PMC7085232, F9

Schematic representation of the proposed anti-apoptotic signaling pathways triggered by ALDH2 in ischemic neurons. Cerebral ischemic reperfusion injury caused ALDH2 downregulation, leading to an increase in mitochondrial ROS (mROS) production. ROS served as a potential inducer of JNK. Then, activated JNK initiated the pro-apoptotic Cyt-C leakage from mitochondria into cytoplasm, launching the caspase-9 related mitochondrial apoptosis. Meanwhile, phosphorylated JNK was also bound to the caspase-3 promoter, leading to caspase-3 transcriptional activation. However, recovery of ALDH2 activity could cut off the excessive mROS and mitochondria-dependent apoptosis, providing prosurvival advantages for the brain in the context of ischemic injury.

Automatic matches of the figure's words to Homo sapiens gene names (unchecked): ALDH2, MAPK8, MAPK9, MAPK10
